iAM_Pb448: Lysine metabolism
Organism: Plasmodium berghei
2 reactions.
The model file names no subsystems; reactions are grouped by the subsystem or pathway that their identifiers have in BiGG, VMH, KEGG or MetaCyc, so a group may be only a fragment of its pathway.

reaction | equation | compartment | EC | gene rule | PMID
APTNAT: 5-aminopentanoate:2-oxoglutarate aminotransferase | 5-Aminopentanoate + 2-Oxoglutarate ⇌ L-Glutamate + 5-Oxopentanoate | cytosol | 2.6.1.48 | - | -
AOXHEXCYCL: PPD2CSPp spontaneous cyclization reaction | 6-Amino-2-oxohexanoate → Delta1-Piperideine-2-carboxylate + H2O | cytosol | - | - | -